glycerol degradation to butanol (MetaCyc pathway; reactions matched in BKMS-react)

1. D-glyceraldehyde 3-phosphate + phosphate + NAD+ = 3-phospho-D-glyceroyl phosphate + NADH + H+
   enzyme: glyceraldehyde-3-phosphate dehydrogenase (phosphorylating) (EC 1.2.1.12) [Homo sapiens GAPDHS, GAPDH; Mus musculus Gapdhs, Gapdh; Saccharomyces cerevisiae S288C TDH1, TDH2, TDH3; Escherichia coli K-12 gapA; Arabidopsis thaliana GAPC1, GAPC2, GAPCP1, GAPCP2; Bacillus subtilis subsp. subtilis str. 168 gapA]; glyceraldehyde-3-phosphate dehydrogenase (NADP+) (phosphorylating) (EC 1.2.1.13) [Arabidopsis thaliana GAPA1, GAPA2, GAPB]; glyceraldehyde-3-phosphate dehydrogenase (NAD(P)+) (phosphorylating) (EC 1.2.1.59) [Bacillus subtilis subsp. subtilis str. 168 gapB]; glyceraldehyde-3-phosphate dehydrogenase (NADP+) (EC 1.2.1.9) [Arabidopsis thaliana ALDH11A3]
   note: NADP+ (ec 1.2.1.59, see R01063); natural substrates
   ids: KEGG R01061; MetaCyc GAPDHSYNEC-RXN_WOP,GAPOXNPHOSPHN-RXN; SABIO-RK 5,7844; BRENDA BR1125_WOP,BS424785
2. D-Glyceraldehyde 3-phosphate = glycerone phosphate
   enzyme: triose-phosphate isomerase (EC 5.3.1.1) [Homo sapiens TPI1; Mus musculus Tpi1; Saccharomyces cerevisiae S288C TPI1; Escherichia coli K-12 tpiA; Arabidopsis thaliana TIM, CTIMC; Bacillus subtilis subsp. subtilis str. 168 tpiA]
   note: natural substrates
   ids: KEGG R01015; MetaCyc TRIOSEPISOMERIZATION-RXN; SABIO-RK 4; BRENDA BR219
3. 2-phospho-D-glycerate = 3-phospho-D-glycerate
   enzyme: phosphoglycerate mutase (2,3-diphosphoglycerate-dependent) (EC 5.4.2.11) [Homo sapiens PGAM1, PGAM2, PGAM4, BPGM; Mus musculus Pgam1, Pgam2, Bpgm; Saccharomyces cerevisiae S288C GPM1, GPM2, GPM3; Escherichia coli K-12 gpmA; Arabidopsis thaliana gpmA1, gpmA2]; phosphoglycerate mutase (2,3-diphosphoglycerate-independent) (EC 5.4.2.12) [Escherichia coli K-12 gpmI; Arabidopsis thaliana PGM1, PGM2; Bacillus subtilis subsp. subtilis str. 168 gpmI]
   note: natural substrates
   ids: KEGG R01518; MetaCyc 3PGAREARR-RXN,RXN-15513; SABIO-RK 7641; BRENDA BR17
4. 2-phospho-D-glycerate = phosphoenolpyruvate + H2O
   enzyme: phosphopyruvate hydratase (EC 4.2.1.11) [Homo sapiens ENO4, ENO1, ENO3, ENO2; Mus musculus Eno4, Eno1, Eno3, Eno2; Saccharomyces cerevisiae S288C ENO1, ENO2, ERR1, ERR2, ERR3; Escherichia coli K-12 eno; Arabidopsis thaliana ENO1, ENO2, ENO3; Bacillus subtilis subsp. subtilis str. 168 eno]
   note: natural substrates
   ids: KEGG R00658; MetaCyc 2PGADEHYDRAT-RXN; SABIO-RK 8; BRENDA BR3384
5. ATP + pyruvate = ADP + phosphoenolpyruvate
   enzyme: pyruvate kinase (EC 2.7.1.40) [Homo sapiens PKM, PKLR; Mus musculus Pkm, Pklr; Saccharomyces cerevisiae S288C CDC19, PYK2; Escherichia coli K-12 pykF, pykA; Arabidopsis thaliana At4g26390, PKP1, PKP2, PKP3, PKP4; Bacillus subtilis subsp. subtilis str. 168 pyk]
   note: natural substrates
   ids: KEGG R00200; MetaCyc PEPDEPHOS-RXN; SABIO-RK 9; BRENDA BR47778
6. ATP + 3-phospho-D-glycerate = ADP + 3-phospho-D-glyceroyl phosphate
   enzyme: phosphoglycerate kinase (GTP) (EC 2.7.2.10); phosphoglycerate kinase (EC 2.7.2.3) [Homo sapiens PGK1, PGK2; Mus musculus Pgk1, Pgk2; Saccharomyces cerevisiae S288C PGK1; Escherichia coli K-12 pgk; Arabidopsis thaliana PGK1, At1g56190, PGK3; Bacillus subtilis subsp. subtilis str. 168 pgk]
   note: natural substrates
   ids: KEGG R01512; MetaCyc PHOSGLYPHOS-RXN; SABIO-RK 6,7644; BRENDA BR47826,BS422744
Gene names in square brackets are Swiss-Prot proteins with that EC number.